columbamine
Rattus norvegicus, Comparative Toxicogenomics Database, MeSH C055786

Effects on cell and tissue processes:
- [bis(2-ethylhexyl) 2,3,4,5-tetrabromophthalate affects cellular metabolic process] which results in increased abundance of columbamine, in Serum (PMID 38969211)
